Pathway: L-serine biosynthesis
Organism: Spinacia oleracea (Spinach)

Class: Amino-acid biosynthesis

Sub-pathway: L-serine from 3-phospho-D-glycerate
Step 2 of 3: Phosphoserine aminotransferase, chloroplastic, gene PSA, UniProt P52877, EC 2.6.1.52
  O-phospho-L-serine + 2-oxoglutarate = 3-phosphooxypyruvate + L-glutamate [RHEA:14329] PMID:9037153
  4-(phosphooxy)-L-threonine + 2-oxoglutarate = (R)-3-hydroxy-2-oxo-4-phosphooxybutanoate + L-glutamate [RHEA:16573] PMID:9037153
  Cofactors: pyridoxal 5'-phosphate
  Location: Plastid, chloroplast
  Function: Catalyzes the reversible conversion of 3-phosphohydroxypyruvate to phosphoserine and of 3-hydroxy-2-oxo-4-phosphonooxybutanoate to phosphohydroxythreonine.
  Evidence for the pathway: experimental (PMID:9037153)
